thiamin formation from pyrithiamine and oxythiamine

Organism: Saccharomyces cerevisiae S288C
Source: YeastCyc 27.5

Reaction steps:
1. pyrithiamine + H2O + an oxidized electron carrier => 4-amino-2-methyl-5-pyrimidinemethanol + 2-(2-methylpyridin-3-yl)ethanol + a reduced two electron carrier (EC 3.5.99; RXN-14857)
   enzyme: thiaminase II, encoded by THI20 (YOL055C); evidence: experimental, PMID 15967475, 18028398, 21904031
2. ATP + 4-amino-2-methyl-5-pyrimidinemethanol => H+ + ADP + 4-amino-2-methyl-5-(phosphooxymethyl)pyrimidine (EC 2.7.1.49; OHMETPYRKIN-RXN)
   enzyme: HMP kinase, encoded by THI20 (YOL055C); evidence: experimental, PMID 15967475, 18028398, 21904031
   enzyme: hydroxymethylpyrimidine (HMP) kinase, encoded by THI21 (YPL258C); evidence: experimental, PMID 10383756, 15614489
3. 4-amino-2-methyl-5-(phosphooxymethyl)pyrimidine + ATP => 4-amino-2-methyl-5-(diphosphomethyl)pyrimidine + ADP (EC 2.7.4.7; PYRIMSYN3-RXN)
   enzyme: HMP-P kinase, encoded by THI20 (YOL055C); evidence: experimental, PMID 15967475, 21904031, 18028398
   enzyme: putative phosphomethylpyrimidine kinase, encoded by THI22 (YPR121W)
   enzyme: hydroxymethylpyrimidine phosphate (HMP-P) kinase, encoded by THI21 (YPL258C); evidence: experimental, PMID 10383756, 15614489
4. oxythiamine + H2O => 5-(2-hydroxyethyl)-4-methylthiazole + 5-(hydroxymethyl)-2-methyl-4(1H)-pyrimidinone + H+ (EC 3.5.99; RXN-14858)
   enzyme: thiaminase II, encoded by THI20 (YOL055C); evidence: experimental, PMID 15967475, 18028398, 21904031
5. ATP + 5-(2-hydroxyethyl)-4-methylthiazole => H+ + ADP + 4-methyl-5-(2-phosphooxyethyl)thiazole (EC 2.7.1.50; THIAZOLSYN3-RXN)
   enzyme: hydroxyethylthiazole kinase, encoded by THI6 (YPL214C); inhibited by 2-amino-4-methyl-5-hydroxyethylthiazole (competitive), p-chloromercuribenzoate; Km 5-(2-hydroxyethyl)-4-methylthiazole 5.7 µM, ATP 790 µM; evidence: experimental, PMID 8394314, 7982968
[thiamine diphosphate biosynthesis IV (eukaryotes)]
6. 4-methyl-5-(2-phosphooxyethyl)thiazole + 4-amino-2-methyl-5-(diphosphomethyl)pyrimidine + H+ => thiamine phosphate + diphosphate (EC 2.5.1.3; THI-P-SYN-RXN)
   enzyme: TMP diphosphorylase, encoded by THI6 (YPL214C); inhibited by p-chloromercuribenzoate; evidence: experimental, PMID 8394314, 7982968
7. thiamine phosphate + H2O => thiamine + phosphate (EC 3.1.3.100; RXNQT-4191)
   enzyme: Digs Into Agar, encoded by DIA3 (YDL024C)
   enzyme: acid phosphatase, encoded by PHO12 (YHR215W), PHO5 (YBR093C), PHO3 (YBR092C)
8. thiamine + ATP => H+ + thiamine diphosphate + AMP (EC 2.7.6.2; THIAMIN-PYROPHOSPHOKINASE-RXN)
   enzyme: thiamine pyrophosphokinase, encoded by THI80 (YOR143C); evidence: experimental, PMID 8394343

Genes (9): THI20, THI21, THI22, THI6, DIA3, PHO12, PHO5, PHO3, THI80

Identifier: PWY-7357
Pathway class: Thiamine Diphosphate Salvage
Sub-pathways: thiamine diphosphate biosynthesis IV (eukaryotes)
Linked pathways: thiamine phosphate -> thiamine diphosphate biosynthesis IV (eukaryotes)
Evidence: experimental
References: PMID 19348578, 15709744, 17618314, 17637774, 18161008, 16826377, 3027234, 2407290, 4591128, 3305065, 15967475, 18028398, 21904031, 6373358

Summary:
Thiamin (vitamin B1) and its biological active derivate thiamine diphosphate is synthesized in prokaryotes, yeasts and plants utilizing complex pathways [PMID 18161008]. Besides the de novo biosynthesis of thiamine and derivatives many salvage pathways have been evolved to recycle thiamin degradation products from the endogenous and exogenous environment [PMID 19348578, 16826377, 4591128, 3027234, 2407290].

Thiaminase II activity has been observed in bacteria [PMID 15709744] and fungi, more specifically in cell free extracts of Saccharomyces cerevisiae [PMID 3305065] but its physiological role remained unresolved for a long time. In bacteria a thiamin salvage pathway has been reported in which the key enzyme thiaminase II (TenA) catalyzed the hydrolysis of thiamine and thiamine analogs to form 4-amino-2-methyl-5-pyrimidinemethanol. The latter represents a precursor for the de novo biosynthesis of thiamine and its phosphorylated derivatives (see base-degraded thiamin salvage) [PMID 17618314, 17637774].

Saccharomyces cerevisiae employs an enzyme, i.e. THI20p which is characterized by unique properties, i.e. the display of both thiamine biosynthetic and degradation activities in one fusion protein. THI20 encodes a trifunctional protein which exhibits HMP kinase (EC 2.7.1.49) and HMP-P kinase (EC 2.7.4.7) from a dimeric structure of the N-terminal domain and thiaminase II activity (EC 3.5.99.2) from a dimeric structure of the C-terminal domain linked together through a loop and a short helix [PMID 15967475, 21904031]. The thiamine degrading property of thiaminase II had been demonstrated in yeast [PMID 15967475] (see thiamin salvage IV) but THI20p was also able to hydrolyze thiamine analogs such as aminomethylpyrimidine (see base-degraded thiamin salvage) or oxythiamine and pyrithiamine (this pathway) [PMID 18028398]. 

The pathway depicted above illustrates the ability of Saccharomyces cerevisiae to hydrolyze synthetic antagonists of thiamine which are known to inhibit the growth of yeast by each of the thiamine analogs alone [PMID 6373358]. However, when both synthetic thiamins are applied together the production of the potential de novo thiamine precursor 4-amino-2-methyl-5-pyrimidinemethanol and 5-(2-hydroxyethyl)-4-methylthiazole increases significantly indicating a hydrolysis of the thiamine analogs. This was not the case when yeast mutants deficient in THI20 (Δthi20) were assayed with oxythiamine and pyrithiamine [PMID 18028398] emphasizing the participation of the thiaminase II in the process as previously reported [PMID 3305065].
